Ortholog: fibroblast growth factor receptor-like 1
KEGG ortholog K26107
Symbol: FGFRL1, FGFR5

Diseases
  4p deletion syndrome (H01773)

Functional classification
  KEGG Orthology (KO) > Brite Hierarchies > Protein families: signaling and cellular processes > Cell adhesion molecules
  Cell adhesion molecules > Immunoglobulin superfamily > Other

Genes in model organisms
  Homo sapiens (human): FGFRL1
  Mus musculus (house mouse): Fgfrl1
  Caenorhabditis elegans (nematode): igcm-4
  Rattus norvegicus (rat): Fgfrl1
  Danio rerio (zebrafish): fgfrl1a, fgfrl1b

Cross-references
  GO: 0005007
  TC: 8.A.23.1.6

References
  Sleeman M et al. Identification of a new fibroblast growth factor receptor, FGFR5. Gene 271:171-82 (2001) PMID:11418238
